Text mining of the figure suggests these Homo sapiens genes: RBBP6, BAX, CCNB1

Caption: Radioresistance is associated with G2/M arrest and repression of apoptosis pathway by upregulation of Bcl‐XL, Bcl‐2 and CyclinB1/CDK1 and downregulation of p53, p21, Bax, Caspase‐3 and cleaved PARP in colorectal cancer (CRC)
Paper: RBBP6 increases radioresistance and serves as a therapeutic target for preoperative radiotherapy in colorectal cancer. Chao Xiao, et al. Cancer Sci. 2018 Apr;109(4):1075-1087. PMC5891205, F9
Pathway figure: Radioresistance is associated with G2/M arrest and repression of apoptosis pathway by upregulation of Bcl‐XL, Bcl‐2 and CyclinB1/CDK1 and downregulation of p53, p21, Bax, Caspase‐3 and cleaved PARP in colorectal cancer (CRC)
